Regulon: IscR regulon
Organism: Hahella chejuensis KCTC 2396
Source: RegPrecise 3
Regulator type: Transcription factor
Regulation mode: activator (repressor)
Size: 4 genes in 3 operons
Method: comparative genomics reconstruction; positions are relative to the first gene's start codon
Biological process: Iron-sulfur cluster biogenesis
Effector: Iron-sulfur cluster redox state
Regulator family: Rrf2
Regulator locus tag: HCH_04462
Regulog: IscR - Oceanospirillales/Alteromonadales

Regulated operons:
- erpA. Site: ATAGTTGACCGATTAAGTAGGATAA at -103 (score 5.5). Genes: erpA (HCH_06242): ErpA, essential respiratory protein A / probable iron binding protein from the HesB_IscA_SufA family.
- nfuA. Site: AAATCCTACTAATTTGCTAAGGCTT at -86 (score 5.1). Genes: nfuA (HCH_02543): NfuA Fe-S protein maturation.
- iscR-iscS. Site: ATACTTGATCAGTTTGCAGGGTCAT at -59 (score 5). Genes: iscR (HCH_04462): Iron-sulfur cluster regulator IscR; iscS (HCH_04461): Cysteine desulfurase (EC 2.8.1.7), IscS subfamily.
